PDCD5 (Homo sapiens): relations recorded in Comparative Toxicogenomics Database
Gene-to-gene relations here were derived automatically, often by joining two papers through a shared chemical. They need not mean that one gene acts on the other.

PDCD5 controls expression of BIRC5 [PMID 20693715]; CASP3 [PMID 20693715].
PDCD5 has its expression controlled by FGF2 [PMID 37664457].
PDCD5 has its state changed by AQP7 [PMID 11972053, 32406909]; AQP9 [PMID 11972053, 19341753, 32406909]; AS3MT [PMID 28537708, 32406909]; CTSL [PMID 23968587, 32406909]; GSTO1 [PMID 16930657, 32406909]; PNP [PMID 12928150, 19248796, 32406909]; SLCO1B1 [PMID 16479312, 32406909].
PDCD5 is affected by (-)-demecolcine [PMID 23649840]; (-)-epigallocatechin 3-gallate [PMID 22079256]; 2,2',4,4'-Tetrabromodiphenyl ether [PMID 19095052]; Arsenic Trioxide [PMID 20458559]; Bisphenol B [PMID 34186270]; CGP 52608 [PMID 28238834]; Resveratrol [PMID 23557933]; Vincristine [PMID 23649840]; aflatoxin B1 [PMID 27153756]; all-trans-retinoic acid [PMID 12875902]; arsenite(3-) [PMID 23974009, 32406909]; atrazine [PMID 22378314]; avobenzone [PMID 31016361]; beauvericin [PMID 29203277]; bisphenol A [PMID 22576693, 29275510, 37567409]; calcitriol [PMID 12875902]; cobalt dichloride [PMID 19376846]; diazinon [PMID 22964155]; doxorubicin [PMID 16579640]; gold molecular entity [PMID 34973136]; ivermectin [PMID 32959892]; motexafin gadolinium [PMID 16357179]; phenobarbital [PMID 19159669]; potassium chromate [PMID 22079256]; raloxifene hydrochloride [PMID 16202921].
PDCD5 is affected by silicon dioxide [PMID 25895662]; valproic acid [PMID 23179753, 24383497, 25192806, 27188386]; vorinostat [PMID 20543569]; zinc acetate [PMID 16357179].
PDCD5 is in a complex with G3BP1; RORA.